MNXR104576: Beta-galactoside alpha-2,3-sialyltransferase

Reaction: CMP + Disialyl galactosylgloboside (homo sapiens) = CMP-N-acetyl-beta-neuraminate + Sialyl galactosylgloboside (homo sapiens)
Not balanced or not checked.

The same reaction in each source database:
- BiGG ST8SIA11 (Beta-galactoside alpha-2,3-sialyltransferase): H+ + Disialyl galactosylgloboside (homo sapiens) + CMP C9H12N3O8P = Sialyl galactosylgloboside (homo sapiens) + CMP-N-acetylneuraminate
